ACTG2
Type: protein
Organism: Homo sapiens
Identifier: P63267
Protein name: Actin, gamma-enteric smooth muscle

Curated causal relations that act on it:
- MYOCD (Myocardin) increases the expression of ACTG2 by transcriptional regulation (indirect).
  Evidence (PMID 19797053; Homo sapiens): These results demonstrate the ability of MYOCD to discriminate among several juxtaposed CArG elements, presumably through its novel partnership with NKX3.1, to optimally transactivate the human ACTG2 promoter.
- NKX3-1 (Homeobox protein Nkx-3.1) increases the expression of ACTG2 by transcriptional regulation (indirect).
  Evidence (PMID 19797053; Homo sapiens): These results demonstrate the ability of MYOCD to discriminate among several juxtaposed CArG elements, presumably through its novel partnership with NKX3.1, to optimally transactivate the human ACTG2 promoter.